Reaction: melibiose + D-galactose = (2R,3R,4S,5S,6R)-6-[[(2S,3R,4S,5R,6R)-3,4,5-Trihydroxy-6-[[(2S,3R,4S,5R,6R)-3,4,5-trihydroxy-6-(hydroxymethyl)oxan-2-yl]oxymethyl]oxan-2-yl]oxymethyl]oxane-2,3,4,5-tetrol + H2O
Mass and charge balanced.

The same reaction in each source database:
- KEGG: D-Gal alpha 1->6D-Gal alpha 1->6D-Glucose + H2O <=> D-Galactose + Melibiose
- ModelSEED: H2O + Manninotriose = Galactose + Melibiose

Names: R05549; manninotriose galactohydrolase; R_MTGH; alpha-galactosidase
EC numbers: 3.2.1.22 (alpha-galactosidase)
Source identifiers: KEGG R05549, ModelSEED rxn03838, ModelSEED rxn34778
MetaNetX MNXR145714
